racA
Bacillus subtilis 168, DBTBS 4.1

Genes
Genes Synonyms Direction Genome position Function COG ID
ywkC racA + 3798789..3799343 COG0789K

Operon evidence: Genome analysis; downstream gene is on the opposite strand
Reference:

Promoters

Binding factor Regulation Location Absolute position Binding seq.(cis-element) Experimental evidence
SigH Promoter ND ND ND Ben-Yehuda S, et al. (2003): DB RG
Wu LJ & Errington J (2003): DB Western blot
Spo0A Positive ND ND ND Ben-Yehuda S, et al. (2003): DB RG
Wu LJ & Errington J (2003): DB Western blot
Molle V, et al. (2003): GS CH
Fujita M, et al. (2005): RG OV

Terminator

Terminator sequence Absolute position Position from stop codon Free energy [kcal/mol] Downstream of
TTCAAATTTCAAACCTAAAGCAAAAAGCTCCCTTAAAGGGAGCTTTTTTTGTTACGCA
                          >>>>>>>   <<<<<<<
3799352..3799368
9..25
-13.2
ywkC
